Tetracycline biosynthesis (pathway)

ModelSEED model template for archaea, version 6. Each reaction is followed by the functional roles that bring it into a model.

NADPH + O2 + H+ + Anhydrotetracycline => H2O + NADP + 12-Dehydrotetracycline (rxn02851; conditional)
NADPH + 12-Dehydrotetracycline <=> NADP + Tetracycline (rxn03758; gapfilling)
NADPH + O2 + H+ + 6-Methylpretetramide => H2O + NADP + 4-Hydroxy-6-methylpretetramide (rxn14053; gapfilling)